SNF8: pathway-derived functional interactions
Reactome functional interaction network. Organism: Homo sapiens.

- SNF8 is functionally linked, without direction, to [same complex, same reaction] CHMP1A, VPS4A.
- SNF8 is functionally linked, without direction, to [same complex, shared input] CHMP2A, CHMP2B, CHMP3, CHMP4A, CHMP4B, CHMP4C, CHMP6, CHMP7, MVB12A, MVB12B, RPS27A, TSG101, UBA52, UBAP1, UBB, UBC, VPS28, VPS37A, VPS37B, VPS37C, VPS37D.
- SNF8 is functionally linked, without direction, to [same complex] VPS25, VPS36.